MNXR133116: kynurenine--oxoglutarate transaminase

Reaction: alpha-aminobutyric acid (MNXM15850) + Keto-Acid (MNXM162544) = 2-oxobutanoate (MNXM159) + cysteine (MNXM738067)
Not balanced or not checked.
EC numbers: 2.6.1.7 (kynurenine--oxoglutarate transaminase)

The same reaction in each source database:
- SABIO-RK 7000: 2-Oxobutyrate + Cysteine = Aminobutyrate + Ketoacid
